TFDP2 (transcription factor Dp-2)
Homo sapiens, CollecTRI2

Regulator class: DNA-binding transcription factor
Content: signed links from curated resources and from text mining of abstracts (ExTRI2); counts in brackets are statements of an increase or a decrease

Activated targets (13):
- RFC3 (replication factor C subunit 3): ExTRI2, GEREDB (2 up, 0 down); PMID 12417031
- IKZF3 (IKAROS family zinc finger 3): ExTRI2; PMID 26645971
- SPP1 (secreted phosphoprotein 1): ExTRI2; PMID 38004380
- VEGFA (vascular endothelial growth factor A): ExTRI2 (2 up, 0 down); PMID 37133840, 34750492
- IKZF2 (IKAROS family zinc finger 2): ExTRI2; PMID 26645971
- RUNX2 (RUNX family transcription factor 2): ExTRI2; PMID 38004380
- PCNA (proliferating cell nuclear antigen): ExTRI2, GEREDB (2 up, 0 down); PMID 12417031
- MYC (MYC proto-oncogene, bHLH transcription factor): ExTRI2, NTNU Curated (4 up, 0 down); PMID 24038073
- IKZF1 (IKAROS family zinc finger 1): ExTRI2; PMID 26645971
- BGLAP (bone gamma-carboxyglutamate protein): ExTRI2; PMID 38004380
- TP53 (tumor protein p53): ExTRI2; PMID 9701362
- HMOX1 (heme oxygenase 1): ExTRI2, NTNU Curated (3 up, 0 down); PMID 18957281
- ITGAM (integrin subunit alpha M): ExTRI2; PMID 23146091

Repressed targets (2):
- CDCA4 (cell division cycle associated 4): ExTRI2; PMID 16984923
- CDKN1A (cyclin dependent kinase inhibitor 1A): ExTRI2; PMID 22012588
